Reaction: Isobutanol + N,N-Dimethyl-4-nitrosoaniline <-> 4-(Hydroxylamino)-N,N-dimethylaniline + Isobutanal (SABIO-RK)

Rhodococcus erythropolis: NDMA-dependent alcohol dehydrogenase (EC 1.1.99.36).
  - N,N-Dimethyl-4-nitrosoaniline + Isobutanol => 4-(Hydroxylamino)-N,N-dimethylaniline + Isobutanal; rate law Allosteric feedback inhibition; pH 7, 20 °C; concentration(Isobutanol) 1e-06 to 0.2 M, Ki(Isobutanol) 0.0019 M, concentration(N,N-Dimethyl-4-nitrosoaniline) 2.8e-05 M, Km(Isobutanol) 7.2e-06 M, Vmax 5.5e-05 mol s^-1 g^-1, Vmax/Km(Isobutanol) 7550 s^-1 g^-1